hydroxyproline transport system ATP-binding protein
KEGG ortholog K23064
Symbol: lhpO
EC: 7.4.2.1

Pathways
  ABC transporters (map02010)

Functional classification
  KEGG Orthology (KO) > Brite Hierarchies > Protein families: signaling and cellular processes > Transporters
  Enzymes > 7. Translocases > 7.4  Catalysing the translocation of amino acids and peptides > 7.4.2  Linked to the hydrolysis of a nucleoside triphosphate > 7.4.2.1  ABC-type polar-amino-acid transporter
  Transporters > ABC transporters, prokaryotic type > Phosphate and amino acid transporters > Hydroxyproline transporter

Genes in model organisms
  Pseudomonas aeruginosa PAO1: PA1256

Cross-references
  COG: COG1126
  GO: 0015424
  TC: 3.A.1.3.21

References
  Li G and Lu CD. Molecular characterization of LhpR in control of hydroxyproline catabolism and transport in Pseudomonas aeruginosa PAO1. Microbiology 162:1232-42 (2016) doi:10.1099/mic.0.000300
